RAB18: innate immunity interactions
Curated in InnateDB. Organism: Homo sapiens.

ADRB2 physically associates with RAB18 (physical association). coimmunoprecipitation, epithelial cell, embryonic kidney cell line, PMID 23798571